MNXR168599: hydroxylamine dehydrogenase

Reaction: nitrite (MNXM107) + 4 Fe(II)-[cytochrome c] (MNXM1090057) = 4 Fe(III)-[cytochrome c] (MNXM1090881) + hydroxylamine (MNXM730229) + H2O (WATER)
Not balanced or not checked.
Compounds:
- nitrite (MNXM107; chebi:16301), NO2, charge -1, SMILES O=N[O-]
- Fe(II)-[cytochrome c] (MNXM1090057; rheaG:10350)
- Fe(III)-[cytochrome c] (MNXM1090881; rheaG:14399)
- hydroxylamine (MNXM730229; chebi:15429), H3NO, charge 0, SMILES [H]ON([H])[H]
- H2O (WATER; mnx:WATER), H2O, charge 0, SMILES [H]O[H]
EC numbers: 1.7.2.6 (hydroxylamine dehydrogenase)

The same reaction in each source database:
- Rhea 45032: hydroxylamine + 4 Fe(III)-[cytochrome c] + H2O = 4 Fe(II)-[cytochrome c] + nitrite + 5 H(+)
